Organism: Burkholderia pseudomallei (strain 1710b)

Member: 3-demethoxyubiquinol 3-hydroxylase, gene coq7 (BURPS1710b_3554), UniProt Q3JNC9, EC 1.14.99.60
  a 5-methoxy-2-methyl-3-(all-trans-polyprenyl)benzene-1,4-diol + AH2 + O2 = a 3-demethylubiquinol + A + H2O [RHEA:50908]
  Cofactors: Fe cation
  Location: Cell membrane; Peripheral membrane protein
  Function: Catalyzes the hydroxylation of 2-nonaprenyl-3-methyl-6-methoxy-1,4-benzoquinol during ubiquinone biosynthesis.
  Evidence for the pathway: by sequence model
Member: 4-hydroxybenzoate octaprenyltransferase, gene ubiA (BURPS1710b_3361), UniProt Q3JNX1, EC 2.5.1.39
  all-trans-octaprenyl diphosphate + 4-hydroxybenzoate = 4-hydroxy-3-(all-trans-octaprenyl)benzoate + diphosphate [RHEA:27782]
  Cofactors: Mg(2+)
  Location: Cell inner membrane; Multi-pass membrane protein
  Function: Catalyzes the prenylation of para-hydroxybenzoate (PHB) with an all-trans polyprenyl group. Mediates the second step in the final reaction sequence of ubiquinone-8 (UQ-8) biosynthesis, which is the condensation of the polyisoprenoid side chain with PHB, generating the first membrane-bound Q intermediate 3-octaprenyl-4-hydroxybenzoate.
  Evidence for the pathway: by sequence model
Member: Probable chorismate pyruvate-lyase 1, gene ubiC1 (BURPS1710b_A1215), UniProt Q3JJ81, EC 4.1.3.40
  chorismate = 4-hydroxybenzoate + pyruvate [RHEA:16505]
  Location: Cytoplasm
  Evidence for the pathway: by sequence model
Member: Probable chorismate pyruvate-lyase 2, gene ubiC2 (BURPS1710b_1319), UniProt Q3JUM4, EC 4.1.3.40
  chorismate = 4-hydroxybenzoate + pyruvate [RHEA:16505]
  Location: Cytoplasm
  Evidence for the pathway: by sequence model
Member: 3-octaprenyl-4-hydroxybenzoate carboxy-lyase, gene ubiD (BURPS1710b_3106), UniProt Q3JPM4, EC 4.1.1.98
  a 4-hydroxy-3-(all-trans-polyprenyl)benzoate + H(+) = a 2-(all-trans-polyprenyl)phenol + CO2 [RHEA:41680]
  Cofactors: prenylated FMN, Mn(2+)
  Location: Cell membrane; Peripheral membrane protein
  Evidence for the pathway: by sequence model
Member: Ubiquinone/menaquinone biosynthesis C-methyltransferase UbiE, gene ubiE (BURPS1710b_0844), UniProt Q3JVZ6, EC 2.1.1.163, 2.1.1.201
  a 2-demethylmenaquinol + S-adenosyl-L-methionine = a menaquinol + S-adenosyl-L-homocysteine + H(+) [RHEA:42640]
  a 2-methoxy-6-(all-trans-polyprenyl)benzene-1,4-diol + S-adenosyl-L-methionine = a 5-methoxy-2-methyl-3-(all-trans-polyprenyl)benzene-1,4-diol + S-adenosyl-L-homocysteine + H(+) [RHEA:28286]
  Function: Methyltransferase required for the conversion of demethylmenaquinol (DMKH2) to menaquinol (MKH2) and the conversion of 2-polyprenyl-6-methoxy-1,4-benzoquinol (DDMQH2) to 2-polyprenyl-3-methyl-6-methoxy-1,4-benzoquinol (DMQH2).
  Evidence for the pathway: by sequence model
Member: Ubiquinone biosynthesis O-methyltransferase, gene ubiG (BURPS1710b_3003), UniProt Q3JPX1, EC 2.1.1.222, 2.1.1.64
  a 3-demethylubiquinol + S-adenosyl-L-methionine = a ubiquinol + S-adenosyl-L-homocysteine + H(+) [RHEA:44380]
  a 3-(all-trans-polyprenyl)benzene-1,2-diol + S-adenosyl-L-methionine = a 2-methoxy-6-(all-trans-polyprenyl)phenol + S-adenosyl-L-homocysteine + H(+) [RHEA:31411]
  Evidence for the pathway: by sequence model
Regulator: Probable protein kinase UbiB, gene ubiB (BURPS1710b_0848), UniProt Q3JVZ2, EC 2.7.-.-
  Location: Cell inner membrane; Single-pass membrane protein
  Function: Is probably a protein kinase regulator of UbiI activity which is involved in aerobic coenzyme Q (ubiquinone) biosynthesis.

Pathway: ubiquinone biosynthesis (cofactor biosynthesis) in Burkholderia pseudomallei (strain 1710b).
